Biosynthetic pathway of physiological and engineered sialic acid precursors
PMC6757709
